Organism: Bacteroides thetaiotaomicron VPI-5482
EC: 3.1.3.-, 3.1.3.104
Specific function: Catalyzes the dephosphorylation of D-ribitol-5-phosphate and D-ribitol-1-phosphate. Is also able to dephosphorylate 5-amino-6-(5-phospho-D-ribitylamino)uracil, and thus could be involved in the riboflavin biosynthesis pathway.
Domains: HAD_2 (PF13419)

## Pathways
Biosynthesis of cofactors (map01240); Biosynthesis of secondary metabolites (map01110); riboflavin biosynthesis; Riboflavin metabolism (map00740)

## Gene Ontology
Biological process: dephosphorylation; riboflavin biosynthetic process
Molecular function: metal ion binding; 5-amino-6-(5-phosphoribitylamino)uracil phosphatase activity; ribitol-5-phosphatase activity

## References
PMID 12663928, PMID 25513739

Protein: D-ribitol-5-phosphate phosphatase (gene (GENBANK) HALOACID DEHALOGENASE-LIKE HYDROLASE, UniProt Q8A947, HMDBP13339); also called 5-amino-6-(5-phospho-D-ribitylamino)uracil phosphatase